# Leukotriene D4 + H2O <=> Leukotriene E4 + Glycine
KEGG reaction R05055

Equation:
Leukotriene D4 + H2O <=> Leukotriene E4 + Glycine

Compounds:
* H2O (C00001, H2O)
* Glycine (C00037, C2H5NO2)
* Leukotriene D4 (C05951, C25H40N2O6S)
* Leukotriene E4 (C05952, C23H37NO5S)

Substrate-product pairs:
* Glycine / Leukotriene D4 (RC00096)
* Leukotriene D4 / Leukotriene E4 (RC00141)

Pathways:
* Arachidonic acid metabolism (map00590)
* Metabolic pathways (map01100)

Enzymes:
* (EC 2.3.2.-)

Comment:
* dipeptidase

Cross-references:
* RHEA: 48619
